Relations of Homo sapiens PHLDA1 in Comparative Toxicogenomics Database, through Pathway Commons
Gene-to-gene relations here were derived automatically, often by joining two papers through a shared chemical. They need not mean that one gene acts on the other.

PHLDA1 has its expression controlled by NOG [PMID 27188386]; PIK3CA [PMID 20453058]; TGFB1 [PMID 30165855].
PHLDA1 is affected by (-)-demecolcine [PMID 23649840]; 1-chloro-2,4-dinitrobenzene [PMID 17374397]; 17alpha-ethynylestradiol [PMID 26865667]; 17beta-estradiol [PMID 18556351, 19484750, 20106945, 20660070, 25321415, 30165855 and 1 more]; 2,2',4,4'-Tetrabromodiphenyl ether [PMID 23146750]; 2,3,7,8-tetrachlorodibenzodioxine [PMID 15034205, 16704738, 18691609, 19692669, 19770486, 20106945 and 6 more]; 2-methylcholine [PMID 21179406]; 2-palmitoylglycerol [PMID 37199045]; 3,3',4,4',5-pentachlorobiphenyl [PMID 19692669]; 4-(ethoxymethylene)-2-phenyloxazol-5-one [PMID 17374397]; 5-aza-2'-deoxycytidine [PMID 17194187, 23300844]; Arsenic Trioxide [PMID 20458559]; L-ascorbic acid [PMID 17639512]; Lactic Acid [PMID 30851411]; N(alpha)-methyl-L-tryptophan [PMID 31054353]; N-Nitrosopyrrolidine [PMID 32234424]; Selenium [PMID 19244175]; Silver [PMID 26014281]; T-2 toxin [PMID 34581912]; Vitamin E [PMID 19244175]; Zinc deficiency [PMID 18593933]; aflatoxin B1 [PMID 19770486, 20106945, 22100608, 25378103, 27153756, 32234424 and 1 more]; all-trans-retinoic acid [PMID 16604517, 21934132, 23724009, 23830798, 33167477]; antimycin A [PMID 33512557]; arachidonic acid [PMID 16704987].
PHLDA1 is affected by aristolochic acid A [PMID 33212167]; azoxystrobin [PMID 33512557]; belinostat [PMID 26272509]; benzene-1,2,4-triol [PMID 17572062]; benzo[a]pyrene [PMID 15034205, 19770486, 20064835, 20106945, 20713471, 26238291 and 1 more]; benzo[a]pyrene diol epoxide I [PMID 19150397]; benzoates [PMID 29472718]; bis(2-ethylhexyl) phthalate [PMID 31163220]; bisphenol A [PMID 29275510, 34585602]; bortezomib [PMID 20977926]; butan-1-ol [PMID 29432896]; cannabidiol [PMID 33244087]; carbamazepine [PMID 25979313]; chloropicrin [PMID 26352163]; cisplatin [PMID 19561079, 21151649, 21603599, 23300844, 27392435]; cobalt dichloride [PMID 19320972, 22941251]; copper(II) sulfate [PMID 19549813]; crocidolite asbestos [PMID 18687144, 20831825, 25757056]; cyclosporin A [PMID 20106945, 23958496, 25562108, 27989131]; cylindrospermopsin [PMID 24921660]; deguelin [PMID 33512557]; deoxynivalenol [PMID 31863870, 35307453]; diazinon [PMID 22964155]; dieldrin [PMID 31068361]; diethylstilbestrol [PMID 36621641].
PHLDA1 is affected by dimethylarsinous acid [PMID 23487506]; dioxygen [PMID 24236059]; disodium selenite [PMID 24383545]; dorsomorphin [PMID 27188386]; doxorubicin [PMID 29803840, 30031762]; endosulfan [PMID 26615145]; entinostat [PMID 26272509, 27188386]; ethyl methanesulfonate [PMID 23649840]; fenpyroximate [PMID 33512557]; folic acid [PMID 21867686]; fonofos [PMID 22847954]; formaldehyde [PMID 23416264, 27664576, 28937961]; genistein [PMID 22228119, 26865667]; hydrogen peroxide [PMID 20044591]; hydroquinone [PMID 31256213]; irinotecan [PMID 18927307]; isoflavones [PMID 16365062]; isotretinoin [PMID 18769122]; leflunomide [PMID 28988120]; melphalan [PMID 22363485]; menadione [PMID 20044591]; mercury dibromide [PMID 26272509, 27188386]; methylmercury chloride [PMID 23179753, 26272509, 27188386, 28001369]; nickel atom [PMID 23195993]; nickel sulfate [PMID 16780908, 17374397].
PHLDA1 is affected by niclosamide [PMID 28284560]; panobinostat [PMID 26272509, 27188386]; paracetamol [PMID 15976192, 17585979, 26690555, 29067470, 33387578]; paraquat [PMID 32680482, 34097952, 35182771]; parathion [PMID 22847954]; perfluorooctanoic acid [PMID 25868421]; phenylmercury acetate [PMID 26272509, 27188386]; picoxystrobin [PMID 33512557]; poly(ethylene glycol) [PMID 24888373]; progesterone [PMID 20660070, 21795739]; propanal [PMID 26079696]; quercetin [PMID 17639512, 21632981]; rotenone [PMID 33512557]; sodium arsenite [PMID 21281968, 28589171, 34032870]; sunitinib [PMID 31533062]; tebufenpyrad [PMID 33512557]; temozolomide [PMID 31758290]; terbufos [PMID 22847954]; tert-butyl hydroperoxide [PMID 15336504]; testosterone enanthate [PMID 17440010]; thifluzamide [PMID 33512557]; triacsin C [PMID 16704987]; trichostatin A [PMID 24935251, 26272509, 27188386]; urethane [PMID 28818685]; valproic acid [PMID 23179753, 24383497, 24935251, 25979313, 26272509, 27188386 and 1 more].
PHLDA1 is affected by vorinostat [PMID 18769122, 26272509, 27188386].